Ethacrynic Acid
Canis lupus familiaris, Comparative Toxicogenomics Database, MeSH D004976

Effects on cell and tissue processes:
- Ethacrynic Acid promotes the reaction [Acetazolamide results in increased positive regulation of urine volume], in Urinary Tract (PMID 6278951)
- Ouabain promotes the reaction [Ethacrynic Acid promotes the reaction [Acetazolamide results in increased positive regulation of urine volume]], in Urinary Tract (PMID 6278951)
- Ethacrynic Acid promotes the reaction [Acetazolamide results in increased renal sodium excretion], in Urinary Tract (PMID 6278951)
- Ouabain inhibits the reaction [Ethacrynic Acid promotes the reaction [Acetazolamide results in increased renal sodium excretion]], in Urinary Tract (PMID 6278951)
